volatile cinnamoic ester biosynthesis

4 reactions in ModelSEED biochemistry, ordered through shared intermediates.

1. S-adenosyl-L-methionine:isoeugenol O-methyltransferase (rxn05007): S-Adenosyl-L-methionine + Isoeugenol <=> S-Adenosyl-homocysteine + H+ + Isomethyleugenol. EC 2.1.1.146, 2.1.1.279
2. RXN-6721.c (rxn24197): S-Adenosyl-L-methionine + (E)-Cinnamate <=> S-Adenosyl-homocysteine + Methyl cinnamate
3. RXN-6741.c (rxn24200): S-Adenosyl-L-methionine + Eugenol <=> S-Adenosyl-homocysteine + H+ + O-Methyleugenol. EC 2.1.1.146
4. RXN-6742.c (rxn24201): S-Adenosyl-L-methionine + Chavicol <=> S-Adenosyl-homocysteine + H+ + Estragole. EC 2.1.1.146

Classes: Cinnamate Biosynthesis; Metabolic Clusters; Phenylpropanoid Derivative Biosynthesis; Secondary Metabolite Biosynthesis